Target: EFHC1
Organism: Homo sapiens
Identifier: Q5JVL4
Protein name: EF-hand domain-containing protein 1

Regulation collected from pathway and interaction resources:
- AR (Androgen receptor) regulates transcription of EFHC1 [HTRIdb; PMID 20610535]
- E2F4 (Transcription factor E2F4) induces transcription of EFHC1 [HTRI, HTRIdb, DoRothEA confidence D; PMID 11799066]
- FOXJ1 (Forkhead box protein J1) induces transcription of EFHC1 [SIGNOR; PMID 23822649]
- Binding partners, no direction known: BRAP [HINT, IntAct; PMID 25820252, 33961781]; EFHC2 [HINT, HuRI, IntAct; PMID 25910212, 36191189, 32296183]; EIF4ENIF1 [HINT, IntAct; PMID 25910212, 25416956]; IKZF3 [HINT, HuRI, IntAct; PMID 25910212, 25416956, 31515488, 32296183]; KCTD4 [HINT, HuRI, IntAct; PMID 25910212, 32296183]; REL [HINT, HuRI, IntAct; PMID 25910212, 25416956, 31515488, 32296183]; TCF4 [HINT, HuRI, IntAct; PMID 25910212, 25416956, 31515488, 32296183]; TEKT1 [HINT, HuRI; PMID 36191189]; TEX11 [HINT, HPRD, HuRI, IntAct, SPIKE; PMID 25910212, 16189514, 32296183, 16713569]; TRAF2 [HINT, HuRI, IntAct; PMID 25910212, 32296183]; ZBED1 [HINT, HuRI, IntAct; PMID 25910212, 32296183]

Intercellular roles and location: intracellular